bacitracin synthetase 2
KEGG reaction R02460

[Equation]
D-Ornithine <=> Bacitracin

[Compounds]
  D-Ornithine (C00515, C5H12N2O2)
  Bacitracin (C01667)

[Pathways]
  D-Amino acid metabolism (map00470)
  Metabolic pathways (map01100)

[Comment]
  Non-ribosomal peptide synthesis
  multi-step reaction
  incomplete reaction
